ATP + CoA + Citric acid = ADP + Acetyl-CoA + Oxaloacetic acid + Orthophosphate ( Lysine degradation )

Organism: Homo sapiens
Source: INOH (Pathway Commons 12) MI0022087

Steps:

Step 1: Transference
Equation: Oxaloacetic acid + Orthophosphate + ADP + Acetyl-CoA <=> ATP + Citric acid + CoA
Location: cell
Enzyme or catalyst: ACLY
Where:
  CoA = coenzyme A
Follows, from another pathway: 2 Acetyl-CoA = CoA + Acetoacetyl-CoA ( Lysine degradation )

Members (1): ACLY